staurosporine aglycone
Macrovipera lebetinus, Comparative Toxicogenomics Database, MeSH C049985

Effects on cell and tissue processes:
- staurosporine aglycone inhibits the reaction [NGF protein results in increased neuron differentiation], in PC12 Cells (PMID 27871898)
